Text mining of the figure suggests these Homo sapiens genes: TLR4, ADSL, MSMB, PGLYRP1, IRAK1, TUBE1, MYD88, TNF, UTP25

Caption: Simplified overview of the flour beetle Toll signaling pathway. I) Pattern Recognition Receptors (PRRs) identify pathogen or danger-associated molecular patterns (PAMPs or DAMPs) triggering signal transduction through Toll. This forms an intracellular signaling scaffold consisting of MyD88, Tube, and Pelle, resulting in Cactus phosphorylation by Pelle. The subsequent degradation of Cactus allows Dif and Dorsal transcription factors to translocate into the nucleus, initiating immune effector transcription. II) Production of AMPs from Toll signaling proceeds through a sequence of stages, starting with constitutive production before infection (A), induction upon parasite recognition (B), peak output (C), decay of transcript production, and finally resolution of the response (D). Dysfunction in negative regulators could potentially disturb signaling dynamics at any stage, leading to overproduction of immune effectors
Paper: Mapping the functional form of the trade-off between infection resistance and reproductive fitness under dysregulated immune signaling. Justin T. Critchlow, et al. bioRxiv. 2023 Aug 14;NA(NA). PMC10461925, F1
Pathway figure: Simplified overview of the flour beetle Toll signaling pathway
